microtubule-associated protein Jupiter
KEGG ortholog K27587
Symbol: JPT, HN

Functional classification:
KEGG Orthology (KO) > Not Included in Pathway or Brite > Unclassified: signaling and cellular processes > Signaling proteins

Genes in model organisms:
Homo sapiens (human): JPT1, JPT2
Mus musculus (house mouse): Jpt1, Jpt2
Drosophila melanogaster (fruit fly): CG1943, Jupiter
Rattus norvegicus (rat): Jpt1, Jpt2, Jpt2l1
Danio rerio (zebrafish): jpt1a, jpt2, jpt1b

References:
Varisli L et al. Ubiquitously expressed hematological and neurological expressed 1 downregulates Akt-mediated GSK3beta signaling, and its knockdown results in deregulated G2/M  transition in prostate cells. DNA Cell Biol 30:419-29 (2011) doi:10.1089/dna.2010.1128
Varisli L et al. Androgen regulated HN1 leads proteosomal degradation of androgen receptor (AR) and negatively influences AR mediated transactivation in prostate cells. Mol Cell Endocrinol 350:107-17 (2012) doi:10.1016/j.mce.2011.11.027
Karpova N et al. Jupiter, a new Drosophila protein associated with microtubules. Cell Motil Cytoskeleton 63:301-12 (2006) doi:10.1002/cm.20124
